Proposed model for the role of the Wnt/Beta-catenin pathway during odontogenesis
Wnt/β-Catenin Regulates the Activity of Epiprofin/Sp6, SHH, FGF, and BMP to Coordinate the Stages of Odontogenesis. Maitane Aurrekoetxea, et al. Front Cell Dev Biol. 2016;4:25. PMC4811915, F9

Proposed model for the role of the Wnt/β-catenin pathway during odontogenesis. Overactivation of the Wnt/β-catenin pathway induces increased FGF expression. This may explain the significant increase in dental mesenchyme proliferation that causes an increase in tooth size. Based on our data showing increased Dkk1 expression after activation of the Wnt pathway, we propose a feedback loop between the Wnt/β-catenin signaling pathway and Dkk1. Our data confirm that there is a positive inductive relationship between Wnt/β-catenin and BMP. Overactivation of canonical Wnt signaling causes activation of Bmp4, Nestin and Epfn in the dental mesenchyme, which suggests ectopic differentiation of odontoblast-like cells. Based on our results, we propose a positive regulation between Wnt/β-catenin and Epfn. Our present results suggest the presence of a positive feedback loop between Epfn and Wnt/β-catenin. Similarly, our microbead results indicate the existence of a negative feedback loop between Epfn and Bmp4.

Possible Homo sapiens genes, matched automatically to the figure's text: DKK1, BMP4, CTNNB1
